Caption: The integrated analysis of transcriptome data and metabolite analysis. (A): The dynamic change process of differentially expressed genes and differentially expressed metabolites in the α−linolenic acid metabolic pathway; (B): The dynamic change process of differentially expressed genes and differentially expressed metabolites in the phenylpropane metabolic pathway
Paper: Transcriptomic and Metabolomic Analyses of the Response of Resistant Peanut Seeds to Aspergillus flavus Infection. Yun Wang, et al. Toxins (Basel). 2023 Jul;15(7). PMC10467056, F7
Pathway figure: Integrated analysis of transcriptome data and metabolite analysis
